A lipid-related gene of Macaca mulatta (LIPID MAPS Proteome Database).

Together, these records describe PIP5K1B, phosphatidylinositol-4-phosphate 5-kinase, type I, beta (Macaca mulatta).